MNXR193628: reaction in the MetaNetX namespace

Reaction: creatinine phosphate (MNXM47773) + H2O (WATER) = N-phosphocreatine (MNXM90130)
Mass and charge balanced.
Compounds:
- creatinine phosphate (MNXM47773; metacycM:CPD-10788), C4H6N3O4P, charge -2, SMILES CN1CC(=O)N(P(=O)([O-])[O-])C1=N
- H2O (WATER; mnx:WATER), H2O, charge 0, SMILES [H]O[H]
- N-phosphocreatine (MNXM90130; chebi:58092), C4H8N3O5P, charge -2, SMILES CN(CC(=O)[O-])C(=[NH2+])NP(=O)([O-])[O-]

The same reaction in each source database:
- MetaCyc RXN-22062: Nomega-phosphocreatine => creatinine phosphate + H2O
